Organism: Escherichia coli
Category: Metabolite Pathway / Metabolic

Summary:
Fatty acid oxidation is also known as beta-oxidation. Fatty acids are an important energy source because they are anhydrous and can be reduced. Fatty acids are good sources of energy as they yield more energy than carbohydrates. The fatty acid oxidation pathway degrades fatty acids into acetyl-CoA under anaerobic and aerobic conditions. Enzymes of this pathway can process short and long chain fatty acids. The first step in the pathway is the conversion of acyl-CoA to enoyl-CoA. The pathway continues in a cycle, each turn removing two carbon atoms from the input acyl-CoA to produce acetyl-CoA. Each turn also produces NADH.

Steps:
1. Adenosine triphosphate + Dodecanoic acid + Coenzyme A => Adenosine monophosphate + Lauroyl-CoA; catalyst: Short-chain-fatty-acid--CoA ligase (fadK); EC 6.2.1.-; in Cytoplasm
2. Hydrogen Ion + Lauroyl-CoA + an oxidized electron-transfer flavoprotein => Reduced electron-transfer flavoprotein + (2E)-Dodecenoyl-CoA; spontaneous; in Cytoplasm
3. (2E)-Dodecenoyl-CoA => Water + 3-Hydroxydodecanoyl-CoA; catalyst: 2,3-dehydroadipyl-CoA hydratase (paaF); in Cytoplasm
4. NAD + 3-Hydroxydodecanoyl-CoA => 3-Oxododecanoyl-CoA + Hydrogen Ion + NADH; catalyst: 2,3-dehydroadipyl-CoA hydratase (paaF); in Cytoplasm
5. 3-Oxododecanoyl-CoA + Coenzyme A => Decanoyl-CoA + Acetyl-CoA; catalyst: acetyl-CoA C-acyltransferase (fadI, fadA); in Cytoplasm
6. 3-Hydroxydodecanoyl-CoA => (2E)-Dodecenoyl-CoA; catalyst: FadJ component of anaerobic fatty acid oxidation complex (fadJ), Fatty acid oxidation complex subunit alpha (fadB); EC 4.2.1.17; in Cytoplasm

Linked pathways:
Fatty Acid Oxidation (Decanoate) (SMP0001034) via Decanoyl-CoA

Proteins:
3-ketoacyl-CoA thiolase (fadA, P21151); Short-chain-fatty-acid--CoA ligase (fadK, P38135); Fatty acid oxidation complex subunit alpha (fadB, B7L9A7); 3-ketoacyl-CoA thiolase_ (fadI, P76503); 2,3-dehydroadipyl-CoA hydratase (paaF, P76082); Fatty acid oxidation complex subunit alpha_ (fadJ, P77399)

Metabolites:
(2E)-Dodecenoyl-CoA; 3-Hydroxydodecanoyl-CoA; 3-Oxododecanoyl-CoA; Acetyl-CoA; Adenosine monophosphate; Adenosine triphosphate; Coenzyme A; Decanoyl-CoA; Dodecanoic acid; Hydrogen Ion; Lauroyl-CoA; NAD; NADH; Reduced electron-transfer flavoprotein; Water; an oxidized electron-transfer flavoprotein

References:
PMID 12535077, PMID 6271734, PMID 15213221, PMID 9748275, PMID 9097039, PMID 9278503, PMID 16738553, PMID 9205837, PMID 2191949, PMID 2204034, PMID 1699931, PMID 19165319

Pathway: Fatty Acid Oxidation (Laurate) (SMP0001036, PW001020)